MNXR206240: reaction in the MetaNetX namespace

Reaction: 1-Pentadecanoylglycerophosphocholine, Sn1-Lpc (15:0) [side 1] + H(+) [side 2] + ADP [side 2] + phosphate [side 2] = 1-Pentadecanoylglycerophosphocholine, Sn1-Lpc (15:0) [side 2] + ATP [side 2] + H2O [side 2]
Mass and charge balanced. Transport between compartments.
Compounds:
- 1-Pentadecanoylglycerophosphocholine, Sn1-Lpc (15:0) (MNXM1560704; vmhM:pcholn15_hs), C23H49NO7P, charge 1, SMILES CCCCCCCCCCCCCCC(=O)OCC(O)COP(=O)(O)OCC[N+](C)(C)C
- H(+) (MNXM1; mnx:PROTON), H, charge 1, SMILES [H+]
- ADP (MNXM40333; chebi:456216), C10H12N5O10P2, charge -3, SMILES NC1=NC=NC2=C1N=CN2[C@@H]1O[C@H](COP(=O)([O-])OP(=O)([O-])[O-])[C@@H](O)[C@H]1O
- phosphate (MNXM9; chebi:43474), HO4P, charge -2, SMILES [H]OP(=O)([O-])[O-]
- ATP (MNXM3; chebi:30616), C10H12N5O13P3, charge -4, SMILES NC1=NC=NC2=C1N=CN2[C@@H]1O[C@H](COP(=O)([O-])OP(=O)([O-])OP(=O)([O-])[O-])[C@@H](O)[C@H]1O
- H2O (WATER; mnx:WATER), H2O, charge 0, SMILES [H]O[H]

The same reaction in each source database:
- VMH PCHOLN15_HSABCt: Water [cytosol] + ATP [cytosol] + 1-Pentadecanoylglycerophosphocholine, Sn1-Lpc (15:0) [cytosol] => h [cytosol] + ADP [cytosol] + hydrogenphosphate [cytosol] + 1-Pentadecanoylglycerophosphocholine, Sn1-Lpc (15:0) [extracellular]
